L-proline biosynthesis IV

Source: MetaCyc pathway diagram

Identifier: PWY-4281

Processes:
1. L-ornithine + 2-oxoglutarate => glu + 5-amino-2-oxopentanoate
2. 5-amino-2-oxopentanoate => H2O + H+ + 1-pyrroline-2-carboxylate
3. NAD(P)H + 2 H+ + 1-pyrroline-2-carboxylate => pro + NAD(P)+
   catalysed by: LhpI
